EC 1.3.1.103: 2-haloacrylate reductase (BRENDA)
Reaction: (S)-2-chloropropanoate + NADP+ = 2-chloroacrylate + NADPH + H+
Class: Oxidoreductases > Acting on the CH-CH group of donors > With NAD+ or NADP+ as acceptor
Synonyms: CAA43
MetaCyc pathways: 2-chloroacrylate degradation I

Protein in Burkholderia sp.: caa43 (Q59I44) [Kurihara 2011, Kurata 2005, Kurata 2008, Jan 2013, Wang 2013]
Natural substrates and products in Burkholderia sp.: 2-bromoacrylate + NADPH + H+ -> (S)-2-bromopropanoate + NADP+ (no activity with NADH) [Kurihara 2011, Kurata 2005]; 2-chloroacrylate + NADPH + H+ -> (S)-2-chloropropanoate + NADP+ [Kurihara 2011]; 2-chloroacrylate + NADPH + H+ -> (S)-2-chloropropanoate + NADP+ (the enzyme is involved in the degradation of unsaturated organohalogen compounds) [Kurata 2005]
Substrates and products in Burkholderia sp.: 2-chloroacrylate + NADPH + H+ -> (S)-2-chloropropanoate + NADP+ (no activity with NADH) [Kurihara 2011, Kurata 2005, Kurata 2008]; no activity with 1,4-benzoquinone, 1,4-naphthoquinone, acrylate and methacrylate [Kurata 2005]
Cofactors in Burkholderia sp.: NADPH (no activity with NADH) [Kurihara 2011, Kurata 2005]
Inhibitors (-) in Burkholderia sp.: 2-bromoacrylate (above 2.5 mM) [Kurata 2005]
KM in Burkholderia sp.: 0.09 mM for NADPH (pH 8.0, 35°C) [Kurata 2005]; 0.19 mM for 2-bromoacrylate (pH 8.0, 35°C) [Kurata 2005]; 0.45 mM for 2-chloroacrylate (pH 8.0, 35°C) [Kurata 2005]
Specific activity in Burkholderia sp.: 1.9 µmol/min/mg (2-chloroacrylate, pH 8.0, 35°C) [Kurata 2005]; 2.8 µmol/min/mg (2-bromoacrylate, pH 8.0, 35°C) [Kurata 2005]
Subunits in Burkholderia sp.: monomer (1 * 37000, SDS-PAGE) [Kurata 2005]; monomer (1 * 35656, calculated from sequence) [Kurata 2005]
Molecular weight in Burkholderia sp.: 30000 Da (gel filtration) [Kurata 2005]; 35656 Da (1 * 35656, calculated from sequence) [Kurata 2005]; 35660 Da (mass spectrometric analysis) [Kurata 2005]; 37000 Da (1 * 37000, SDS-PAGE) [Kurata 2005]
pH optimum in Burkholderia sp.: 8 [Kurata 2005]
Temperature optimum in Burkholderia sp.: 35 °C (assay at) [Kurata 2005]; 40 °C [Kurata 2005]
pH stability in Burkholderia sp.: 7-8 (30°C, 30 min) [Kurata 2005]
Thermal stability in Burkholderia sp.: 35 °C (stable below, 30 min) [Kurata 2005]
Cloning in Burkholderia sp.: overproduced in Escherichia coli [Kurata 2005]; expression in Escherichia coli [Kurata 2008, Jan 2013, Wang 2013]
Purification in Burkholderia sp.: recombinant enzyme [Kurata 2005]
Application in Burkholderia sp.: synthesis (the enzyme is useful in the production of L-2-chloropropionate, a building block in the synthesis of aryloxyphenoxypropionate herbicides) [Kurihara 2011]; synthesis (the enzyme is useful for the production of (S)-2-chloropropionate, which is used for the industrial production of aryloxyphenoxypropionic acid herbicides) [Kurata 2005]; synthesis (construction of a system for asymmetric reduction of 2-chloroacrylate to produce (S)-2-chloropropionate with recombinant Escherichia coli cells producing 2-haloacrylate reductase from Burkholderia sp. WS and an NADPH regeneration system. The system provided 37.4 g/l (S)-2-chloropropionate in more than 99.9%e.e. (S)-2-Chloropropionate is a synthetic intermediate for phenoxypropionic acid herbicides) [Kurata 2008]; analysis monitoring the production of (S)-2-chloropropionate from 2-chloroacrylate as a model system for monitoring NADPH availability. The presence of transhydrogenase UdhA increases product yield and NADPH availability while the presence of transhydrogenase PntAB has the opposite effect. A maximum product yield of 1.4 mol product/mol glucose is achieved aerobically in a Pnt-deletion strain with UdhA overexpression, a 150% improvement over the wild-type strain [Jan 2013]; analysis (monitoring the production of (S)-2-chloropropionate from 2-chloroacrylate as a model system for monitoring NADPH availability. A phosphofructokinase pfkA pfkB double-deletion strain shows the highest yield of 2-chloropropionic acid product. The flux distribution of fructose-6-phosphate between glycolysis and the pentose phosphate pathway determines the amount of NAPDH available for reductive biosynthesis) [Wang 2013]
Names used in Burkholderia sp.: CAA43 [Kurata 2005, Jan 2013]

References:
[Kurihara 2011] Kurihara, T. A mechanistic analysis of enzymatic degradation of organohalogen compounds (2011), Biosci. Biotechnol. Biochem., 75, 189-198.
[Kurata 2005] Kurata, A.; Kurihara, T.; Kamachi, H.; Esaki N. 2-Haloacrylate reductase, a novel enzyme of the medium chain dehydrogenase/reductase superfamily that catalyzes the reduction of a carbon-carbon double bond of unsaturated organohalogen compounds (2005), J. Biol. Chem., 280, 20286-20291.
[Kurata 2008] Kurata, A.; Fujita, M.; Mowafy, A.M.; Kamachi, H.; Kurihara, T.; Esaki, N. Production of (S)-2-chloropropionate by asymmetric reduction of 2-chloroacrylate with 2-haloacrylate reductase coupled with glucose dehydrogenase (2008), J. Biosci. Bioeng., 105, 429-431.
[Jan 2013] Jan, J.; Martinez, I.; Wang, Y.; Bennett, G.; San, K. Metabolic engineering and transhydrogenase effects on NADPH availability in Escherichia coli (2013), Biotechnol. Prog., 29, 1124-1130 .
[Wang 2013] Wang, Y.; San, K.Y.; Bennett, G.N. Improvement of NADPH bioavailability in Escherichia coli by replacing NAD+-dependent glyceraldehyde-3-phosphate dehydrogenase GapA with NADP+-dependent GapB from Bacillus subtilis and addition of NAD kinase (2013), J. Ind. Microbiol. Biotechnol., 40, 1449-1460 .